A biochemical reaction

## Equation
L-Rhamnulose 1-phosphate <=> Glycerone phosphate + (S)-Lactaldehyde

## Compounds
* Glycerone phosphate (C00111, C3H7O6P)
* (S)-Lactaldehyde (C00424, C3H6O2)
* L-Rhamnulose 1-phosphate (C01131, C6H13O8P)

## Substrate-product pairs
* Glycerone phosphate / L-Rhamnulose 1-phosphate (RC00603)
* (S)-Lactaldehyde / L-Rhamnulose 1-phosphate (RC00604)

## Pathways
* Fructose and mannose metabolism (map00051)
* Metabolic pathways (map01100)
* Microbial metabolism in diverse environments (map01120)

The reaction described above: L-rhamnulose-1-phosphate lactaldehyde-lyase
KEGG reaction R02263

## Enzymes
* rhamnulose-1-phosphate aldolase (EC 4.1.2.19)

## Orthologs
* rhamnulose-1-phosphate aldolase (rhaD, K01629): E. coli rhaD

## Cross-references
* RHEA: 19692
